# hsa-miR-378g

Organism: Homo sapiens
Source: miRTarBase
Content: experimentally tested microRNA to target interactions; genes are those of the organism named

Repressed targets with strong evidence (2):
- CHI3L1 (chitinase 3 like 1): Immunoprecipitaion (IP), Luciferase reporter assay, qRT-PCR, Western blotting (site AUUUAUAAAGGAAGCCCAGC); PMID 32021459
- LINC00963 (long independently transcribed non-coding RNA 963): Immunoprecipitaion (IP), Luciferase reporter assay, qRT-PCR, Western blotting (site CACGCACCACAGAGCCCAGC); PMID 32021459

Weak evidence from HITS-CLIP, PMID 19536157 (7):
FSTL3 ITPKB MPPED1 SLC39A11 STUM TMEM132E-DT ZNF154

Weak evidence from HITS-CLIP, PMID 23313552 (3):
- NAA30 (N-alpha-acetyltransferase 30, NatC catalytic subunit)
- OSCAR (osteoclast associated Ig-like receptor)
- COX6B1 (cytochrome c oxidase subunit 6B1)

Weak evidence from HITS-CLIP, PMID 23706177 (1):
- TMEM120B (transmembrane protein 120B)

Weak evidence from HITS-CLIP, PMID 23824327 (29):
- AAK1 (AP2 associated kinase 1)
- ADK (adenosine kinase)
- BDP1 (BDP1 general transcription factor IIIB subunit)
- CYB5A (cytochrome b5 type A)
- ELK1 (ETS transcription factor ELK1)
- EXOSC2 (exosome component 2)
- FBXL20 (F-box and leucine rich repeat protein 20)
- GDE1 (glycerophosphodiester phosphodiesterase 1)
- GOSR2 (golgi SNAP receptor complex member 2)
- IFT38 (intraflagellar transport 38)
- KLK2 (kallikrein related peptidase 2)
- MEI1 (meiotic double-stranded break formation protein 1)
- METTL27 (methyltransferase like 27)
- MGST3 (microsomal glutathione S-transferase 3)
- MYBPC1 (myosin binding protein C1)
- PHAX (phosphorylated adaptor for RNA export)
- POU2F3 (POU class 2 homeobox 3)
- PRKAR2A (protein kinase cAMP-dependent type II regulatory subunit alpha)
- PRPSAP1 (phosphoribosyl pyrophosphate synthetase associated protein 1)
- RAD54L2 (RAD54 like 2)
- RIPOR2 (RHO family interacting cell polarization regulator 2)
- RUSC2 (RUN and SH3 domain containing 2)
- SBNO1 (strawberry notch homolog 1)
- SELPLG (selectin P ligand)
- TIAL1 (TIA1 cytotoxic granule associated RNA binding protein like 1)
- TIMM8A (translocase of inner mitochondrial membrane 8A)
- TMEM181 (transmembrane protein 181)
- UFM1 (ubiquitin fold modifier 1)
- ZNF785 (zinc finger protein 785)

Weak evidence from HITS-CLIP, PMID 28735896 (2):
- BCAS3 (BCAS3 microtubule associated cell migration factor)
- OCLN (occludin)

Weak evidence from PAR-CLIP, HITS-CLIP, PMID 21572407 (1):
F2

Weak evidence from PAR-CLIP, PMID 20371350 (4):
ACVR2A DMRT2 PAPLN YTHDF1

Weak evidence from PAR-CLIP, PMID 21572407 (4):
- PPP1R1A (protein phosphatase 1 regulatory inhibitor subunit 1A)
- G3BP1 (G3BP stress granule assembly factor 1)
- PLIN5 (perilipin 5)
- SRSF9 (serine and arginine rich splicing factor 9)

Weak evidence from PAR-CLIP, PMID 22012620 (3):
WNT10A TPR TMEM86A

Weak evidence from PAR-CLIP, PMID 22100165 (1):
SMYD1

Weak evidence from PAR-CLIP, PMID 22291592 (4):
- SYNGR1 (synaptogyrin 1)
- TLN2 (talin 2)
- BCL11B (BCL11 transcription factor B)
- GRK6 (G protein-coupled receptor kinase 6)

Weak evidence from PAR-CLIP, PMID 23446348 (2):
CLEC4E, TOMM5

Weak evidence from PAR-CLIP, PMID 23592263 (4):
VAV3, MRI1, TMEM91, PLXND1

Weak evidence from PAR-CLIP, PMID 26701625 (15):
TRIM28 NF2 MAFK DAZAP1 MTHFD1 MAP1S TRAF7 BAP1 FBXW8 BARX2 PKM LMNB2 NTSR1 NR1H2 CLDN4

Weak evidence from PAR-CLIP, PMID 27292025 (2):
LRRC32, UBALD2
